KIR3DX1 (Homo sapiens): relations recorded in Comparative Toxicogenomics Database

KIR3DX1 is affected by S-(1,2-dichlorovinyl)-L-cysteine [PMID 35811015]; Vincristine [PMID 23649840]; Vitamin E [PMID 19244175]; butanal [PMID 26079696]; fonofos [PMID 22847954]; lipopolysaccharide [PMID 35811015]; parathion [PMID 22847954]; terbufos [PMID 22847954]; valproic acid [PMID 28001369].